Candidate Homo sapiens genes, from OCR of the figure and alias matching: GAPDH

Caption: A simplified diagram of the link between glycolysis and the pentose phosphate pathway. The pentose phosphate pathway is linked to glycolysis through glucose 6-phosphate; if it is oxidized, it enters the pentose phosphate pathway, whereas if it is isomerized to fructose-6-phosphate, it continues through glycolysis. Inhibiting glycolysis through alterations in the activity of TPI or GAPDH redirects the metabolic flux towards the pentose phosphate pathway and generation of NADPH. Abbreviations: 6PG, 6-phosphogluconate; 6PGDH, 6-phosphogluconate dehydrogenase; DHAP, dihydroxyacetone phosphate; G6PDH, glucose 6-phosphate dehydrogenase; GAPDH, glyceraldehyde 3-phosphate dehydrogenase; P, phosphate; R5P, ribulose 5-phosphate; TPI, triosephosphate isomerase.
Paper: Metabolic reconfiguration is a regulated response to oxidative stress. Chris M Grant. J Biol. 2008;7(1):1-1. PMC2246036, F1
Pathway figure: A simplified diagram of the link between glycolysis and the pentose phosphate pathway
